Isopentenyl diphosphate biosynthesis via DXP pathway in Aromatoleum aromaticum (strain DSM 19018 / LMG 30748 / EbN1) (Azoarcus sp. (strain EbN1))

Class: Isoprenoid biosynthesis

Sub-pathway: isopentenyl diphosphate from 1-deoxy-D-xylulose 5-phosphate
Step 1 of 6: 1-deoxy-D-xylulose 5-phosphate reductoisomerase, gene dxr (AZOSEA34200), UniProt Q5NZG9, EC 1.1.1.267
  1-deoxy-D-xylulose 5-phosphate + NADPH + H(+) => 2-C-methyl-D-erythritol 4-phosphate + NADP(+) [RHEA:13717]
  Cofactors: Mg(2+), Mn(2+)
  Evidence for the pathway: by sequence model
Step 2 of 6: 2-C-methyl-D-erythritol 4-phosphate cytidylyltransferase, gene ispD (AZOSEA37400), UniProt Q5NYJ9, EC 2.7.7.60
  2-C-methyl-D-erythritol 4-phosphate + CTP + H(+) = 4-CDP-2-C-methyl-D-erythritol + diphosphate [RHEA:13429]
  Evidence for the pathway: by sequence model
Step 3 of 6: 4-diphosphocytidyl-2-C-methyl-D-erythritol kinase, gene ispE (AZOSEA07630), UniProt Q5P725, EC 2.7.1.148
  4-CDP-2-C-methyl-D-erythritol + ATP = 4-CDP-2-C-methyl-D-erythritol 2-phosphate + ADP + H(+) [RHEA:18437]
  Evidence for the pathway: by sequence model
Step 4 of 6: 2-C-methyl-D-erythritol 2,4-cyclodiphosphate synthase, gene ispF (AZOSEA37390), UniProt Q5NYK0, EC 4.6.1.12
  4-CDP-2-C-methyl-D-erythritol 2-phosphate = 2-C-methyl-D-erythritol 2,4-cyclic diphosphate + CMP [RHEA:23864]
  Cofactors: a divalent metal cation
  Function: Involved in the biosynthesis of isopentenyl diphosphate (IPP) and dimethylallyl diphosphate (DMAPP), two major building blocks of isoprenoid compounds. Catalyzes the conversion of 4-diphosphocytidyl-2-C-methyl-D-erythritol 2-phosphate (CDP-ME2P) to 2-C-methyl-D-erythritol 2,4-cyclodiphosphate (ME-CPP) with a corresponding release of cytidine 5-monophosphate (CMP).
  Evidence for the pathway: by sequence model
Step 5 of 6: 4-hydroxy-3-methylbut-2-en-1-yl diphosphate synthase (flavodoxin), gene ispG (AZOSEA06750), UniProt Q5P7B3, EC 1.17.7.3
  (2E)-4-hydroxy-3-methylbut-2-enyl diphosphate + oxidized [flavodoxin] + H2O + 2 H(+) = 2-C-methyl-D-erythritol 2,4-cyclic diphosphate + reduced [flavodoxin] [RHEA:43604]
  Cofactors: [4Fe-4S] cluster
  Function: Converts 2C-methyl-D-erythritol 2,4-cyclodiphosphate (ME-2,4cPP) into 1-hydroxy-2-methyl-2-(E)-butenyl 4-diphosphate.
  Evidence for the pathway: by sequence model
Step 6 of 6: 4-hydroxy-3-methylbut-2-enyl diphosphate reductase, gene ispH (AZOSEA25150), UniProt Q5P224, EC 1.17.7.4
  isopentenyl diphosphate + 2 oxidized [2Fe-2S]-[ferredoxin] + H2O = (2E)-4-hydroxy-3-methylbut-2-enyl diphosphate + 2 reduced [2Fe-2S]-[ferredoxin] + 2 H(+) [RHEA:24488]
  dimethylallyl diphosphate + 2 oxidized [2Fe-2S]-[ferredoxin] + H2O = (2E)-4-hydroxy-3-methylbut-2-enyl diphosphate + 2 reduced [2Fe-2S]-[ferredoxin] + 2 H(+) [RHEA:24825]
  Cofactors: [4Fe-4S] cluster
  Function: Catalyzes the conversion of 1-hydroxy-2-methyl-2-(E)-butenyl 4-diphosphate (HMBPP) into a mixture of isopentenyl diphosphate (IPP) and dimethylallyl diphosphate (DMAPP). Acts in the terminal step of the DOXP/MEP pathway for isoprenoid precursor biosynthesis.
  Evidence for the pathway: by sequence model
